Pathway figure: TRAIL-induced extrinsic apoptotic pathway
Paper: Apoptotic Death of Cancer Stem Cells for Cancer Therapy. Ying-Chun He, et al. Int J Mol Sci. 2014 May;15(5):8335-8351. PMC4057734, F1
Text mining of the figure suggests these Homo sapiens genes: TNFSF10, TRAF7, TRAF5, BCL2L1, TRAF6, APAF1, DIABLO, TRAF1, FADD, TRAF2, TRAF4, BID, TRAF3, CFLAR

Caption: TRAIL-induced extrinsic apoptotic pathway. The apoptotic pathway is activated when the ligand (TRAIL) binds to the death receptor, followed by the recruitment of adaptor molecule FADD and activation of caspase-8 and -10. Activated caspase-8 and -10 activate the caspase-3 leading to apoptosis or cleave Bid to tBid that binds to Bcl-XL, triggering release of mitochondrial cytochrome c and Smac into the cytosol. Assembly of cytochrome c with apoptotic protease-activating factor-1 (Apaf-1) activates caspase-9, which in turn activate caspase-3 and -7, leading to apoptosis. C-FLIP inhibits the activation of caspase-8 by suppressing its combination with FADD. IAPs inhibit caspase-9 or form a complex with TRAF to inhibit caspase-8. Smac can bind to IAPs and attenuate their inhibitory effects on caspase-9.
